Perp (MGI:MGI:1929938)
GO-CAM causal activity model. Organism: Mus musculus.

Annotated activities:
- Perp acts causally upstream of or within intrinsic apoptotic signaling pathway by p53 class mediator [direct assay: PMID 10733530]
- Perp acts causally upstream of or within heterotypic cell-cell adhesion [mutant phenotype: PMID 21285247]
- Perp acts causally upstream of or within Notch signaling pathway [direct assay: PMID 23117660]
- Perp acts causally upstream of or within desmosome organization [mutant phenotype: PMID 21285247]
- Perp acts causally upstream of or within amelogenesis [mutant phenotype: PMID 21285247]
Other statements:
- Perp (located in Golgi apparatus) [direct assay: PMID 10733530]
- Perp (located in mitochondrion (part of brain)) [high throughput direct assay: PMID 14651853]
- Perp (located in mitochondrion (part of heart)) [high throughput direct assay: PMID 14651853]
- Perp (located in mitochondrion (part of liver)) [high throughput direct assay: PMID 14651853]
- Perp (located in mitochondrion (part of metanephros)) [high throughput direct assay: PMID 14651853]
- Perp (located in mitochondrion) [direct assay: PMID 10733530]
- Perp (located in plasma membrane) [direct assay: PMID 10733530]